rgs2 (ZFIN:ZDB-GENE-040718-410)
Organism: Danio rerio
Type: Gene Ontology causal activity model

Annotated activities:
- rgs2 acts causally upstream of or within neural crest cell development [genetic interaction: PMID 27979767]
- rgs2 acts causally upstream of or within negative regulation of neural crest formation [mutant phenotype: PMID 27979767]